1-deoxy-D-xylulose 5-phosphate biosynthesis in Campylobacter hominis (strain ATCC BAA-381 / DSM 21671 / CCUG 45161 / LMG 19568 / NCTC 13146 / CH001A)

Class: Metabolic intermediate biosynthesis

Sub-pathway: 1-deoxy-D-xylulose 5-phosphate from D-glyceraldehyde 3-phosphate and pyruvate
Step 1 of 1: 1-deoxy-D-xylulose-5-phosphate synthase, gene dxs (CHAB381_1297), UniProt A7I2V7, EC 2.2.1.7
  D-glyceraldehyde 3-phosphate + pyruvate + H(+) = 1-deoxy-D-xylulose 5-phosphate + CO2 [RHEA:12605]
  Cofactors: Mg(2+), thiamine diphosphate
  Evidence for the pathway: by sequence model
